Organism: Tolumonas auensis (strain DSM 9187 / NBRC 110442 / TA 4)

Member: 4-hydroxybenzoate octaprenyltransferase, gene ubiA (Tola_0145), UniProt C4L7X6, EC 2.5.1.39
  all-trans-octaprenyl diphosphate + 4-hydroxybenzoate = 4-hydroxy-3-(all-trans-octaprenyl)benzoate + diphosphate [RHEA:27782]
  Cofactors: Mg(2+)
  Location: Cell inner membrane; Multi-pass membrane protein
  Evidence for the pathway: by sequence model
Member: 3-octaprenyl-4-hydroxybenzoate carboxy-lyase, gene ubiD (Tola_2975), UniProt C4LD33, EC 4.1.1.98
  a 4-hydroxy-3-(all-trans-polyprenyl)benzoate + H(+) = a 2-(all-trans-polyprenyl)phenol + CO2 [RHEA:41680]
  Cofactors: prenylated FMN, Mn(2+)
  Location: Cell membrane; Peripheral membrane protein
  Evidence for the pathway: by sequence model
Regulator: Probable protein kinase UbiB, gene ubiB (Tola_0331), UniProt C4L962, EC 2.7.-.-
  Location: Cell inner membrane; Multi-pass membrane protein
  Function: Is probably a protein kinase regulator of UbiI activity which is involved in aerobic coenzyme Q (ubiquinone) biosynthesis.

Pathway: ubiquinone biosynthesis (cofactor biosynthesis) in Tolumonas auensis (strain DSM 9187 / NBRC 110442 / TA 4).
